Relations of Homo sapiens RPL31P44 in Comparative Toxicogenomics Database, through Pathway Commons

RPL31P44 is affected by sodium arsenite [PMID 34032870].